Organism: Homo sapiens
Source: CollecTRI2
Regulator class: DNA-binding transcription factor
Content: signed links from curated resources and from text mining of abstracts (ExTRI2); counts in brackets are statements of an increase or a decrease

Activated targets (1):
- RELN (reelin): ExTRI2; PMID 15347806

Repressed targets (4):
- ARNT (aryl hydrocarbon receptor nuclear translocator): ExTRI2, GEREDB (0 up, 2 down); PMID 16954219
- ARNT2 (aryl hydrocarbon receptor nuclear translocator 2): ExTRI2, GEREDB (0 up, 2 down); PMID 16954219
- ARX (aristaless related homeobox): ExTRI2 (0 up, 2 down); PMID 25467980
- TH (tyrosine hydroxylase): ExTRI2, SIGNOR, GEREDB (0 up, 4 down); PMID 17457889

Targets with no sign in the literature, given a negative sign by the database's default rules (1):
- EPO (erythropoietin): ExTRI2, GEREDB; PMID 15635607

Regulator: NPAS1 (neuronal PAS domain protein 1)
